Pathway: L-proline degradation into L-glutamate
Organism: Bacillus licheniformis (strain ATCC 14580 / DSM 13 / JCM 2505 / CCUG 7422 / NBRC 12200 / NCIMB 9375 / NCTC 10341 / NRRL NRS-1264 / Gibson 46)

Class: Amino-acid degradation

Sub-pathway: L-glutamate from L-proline
Step 1 of 2: Proline dehydrogenase, gene ycgM (BL01709), UniProt Q65NN3, EC 1.5.5.2
  L-proline + a quinone = (S)-1-pyrroline-5-carboxylate + a quinol + H(+) [RHEA:23784] PMID:30229325
  Cofactors: FAD
  Evidence for the pathway: by similarity
Step 2 of 2: 1-pyrroline-5-carboxylate dehydrogenase, gene rocA (BLi00374), UniProt Q65NN2, EC 1.2.1.88
  L-glutamate 5-semialdehyde + NAD(+) + H2O = L-glutamate + NADH + 2 H(+) [RHEA:30235] PMID:30229325
  Evidence for the pathway: experimental (PMID:30229325)
